Reaction: UDP-D-glucose + Delphinidin 3,5-di-O-glucoside <-> UDP + Delphinidin 3,3',5-tri-O-glucoside (SABIO-RK)
MetaNetX Reaction: MNXR152116

Gentiana triflora: anthocyanin 3'-O-beta-glucosyltransferase (EC 2.4.1.238).
  - UDP-D-glucose + Delphinidin 3,5-di-O-glucoside => UDP + Delphinidin 3,3',5-tri-O-glucoside; recombinant; pH 8.5, 30 °C; Km(Delphinidin 3,5-di-O-glucoside) 0.00012 M, concentration(unknown compound) 0.00364 mg/ml, concentration(UDP-D-glucose) 0.001 M, Vmax 2.283e-05 mol s^-1 g^-1, concentration(Delphinidin 3,5-di-O-glucoside) 3.2e-06 to 0.00064 M
Also curated for: Gentiana triflora EC 2.4.1.238 anthocyanin 3'-O-beta-glucosyltransferase (PMID 12857844).